TJP2
Type: protein
Organism: Homo sapiens
Identifier: Q9UDY2
Protein name: Tight junction protein 2

Curated causal relations that act on it:
1. Cell-Cell_contact (stimulus) up-regulates TJP2 (indirect).
  Evidence (PMID 21529719; Homo sapiens): Another junction protein, the tight junction protein ZO-2, binds to YAP/TAZ, facilitating their nuclear translocation.